Signaling pathway enrichment analysis of core targets of TWH for CD
A network pharmacology study on the Tripteryguim wilfordii Hook for treatment of Crohn’s disease. Jing Zhang, et al. BMC Complement Med Ther. 2020;20:95. PMC7092476, F6

Signaling pathway enrichment analysis of core targets of TWH for CD. a Representative bubble plots of the pathway enrichment analysis of the core targets. Gene ratio = count/set size. b Reprinted of TNF signaling pathway with permission from Kyoto Encyclopedia of Genes and Genome

Candidate Homo sapiens genes, from OCR of the figure and alias matching: TNF, FADD, TH, TRA
